Possible Homo sapiens genes, matched automatically to the figure's text: TGFB1, TGFB2, TGFB3, MAPK1, MAPK3, MAPK11, MAPK12, MAPK13, MAPK14, MAPK8, MAPK9, MAPK10, WNT1, WNT2, WNT2B, WNT3, WNT3A, WNT4, WNT6, WNT7A, WNT7B, WNT8A, WNT8B, WNT9A, WNT9B, WNT10A, WNT10B, WNT11, WNT16, WNT5A, WNT5B, CTNNB1, SOAT1, STAT1, STAT2, STAT3, STAT4, STAT6, STAT5A, STAT5B, JAK1, JAK2, JAK3, TYK2, AKT1, AKT2, AKT3, PIK3CA, PIK3CB, PIK3CD, PIK3CG, PIK3R3, PIK3R4, PIK3R5, PIK3R6, PIK3R1, PIK3R2, NOTCH1, NOTCH2, NOTCH3, NOTCH4, ITK, SLC22A3, CCN2, COL6A1, COL6A2, COL6A3, COL6A5, COL6A6, COL7A1, COL8A1, COL8A2, COL9A1, COL9A2, COL9A3, COL10A1, COL11A1, COL11A2, COL12A1, COL13A1, COL14A1, COL15A1, COL16A1, COL17A1, COL18A1, COL19A1, COL20A1, COL21A1, COL22A1, COL23A1, COL24A1, COL25A1, COL26A1, COL27A1, COL28A1, COL1A1, COL1A2, COL4A1, COL4A2, COL4A3, COL4A4, COL4A5, COL4A6, COL5A1, COL5A2, COL5A3

Caption: Mechanism of renal fibrosis. Injury to the kidney activates inflammatory response and promotes the secretion of inflammatory cytokines by renal cells. Then, in response to severe or persistent inflammation, renal epithelial cells and endothelial cells undergo phenotypic transitions called EMT and EndoMT, respectively, while fibroblasts and pericytes are activated. Activated intrinsic renal cells also secrete cytokines such as TGF-β and CTGF to further promote the formation of myofibroblasts. Various signaling pathways are involved in these processes, including TGF-β, MAPK, Wnt/β-catenin, PI3K/Akt, JAK/STAT, and Notch pathway. These pathological changes result in the irreversible formation of myofibroblasts, followed by the production of multiple types of collagens and the ECM accumulation, eventually leading to renal tubulointerstitial fibrosis. EMT, epithelial–mesenchymal transition; EndoMT, endothelial–mesenchymal transition.
Paper: Signaling Pathways Involved in Diabetic Renal Fibrosis. Yuqing Zhang, et al. Front Cell Dev Biol. 2021;9:696542. PMC8314387, F1
Pathway figure: Signaling Pathways Involved in Diabetic Renal Fibrosis
